Left side:
- 17beta-hydroxy-androst-5-en-3-one [17β-hydroxy-5-androsten-3-one]: CHEBI:141179; formula C19H28O2, charge 0; SMILES C[C@]12CC[C@H]3[C@@H](CC=C4CC(=O)CC[C@@]43C)[C@@H]1CC[C@@H]2O
Right side:
- testosterone: CHEBI:17347; formula C19H28O2, charge 0; SMILES C[C@]12CC[C@H]3[C@@H](CCC4=CC(=O)CC[C@@]43C)[C@@H]1CC[C@@H]2O
Reaction SMILES (left to right): [H][C@@]12C/C=C3/CC(=O)CC[C@]3(C)[C@@]1([H])CC[C@]1(C)[C@@H](O)CC[C@@]21[H]>>[H][C@@]12CCC3=CC(=O)CC[C@]3(C)[C@@]1([H])CC[C@]1(C)[C@@H](O)CC[C@@]21[H]
Status: approved, chemically balanced.

Enzymes curated in Swiss-Prot (5 proteins, 5 organisms):
- Rattus norvegicus (Rat): Hsd3b1, 3 beta-hydroxysteroid dehydrogenase/Delta 5-->4-isomerase type 1 (P22071; experimental; PMID:1537836)
- Homo sapiens (Human): HSD3B1, 3 beta-hydroxysteroid dehydrogenase/Delta 5-->4-isomerase type 1 (P14060; by similarity)
- Macaca mulatta (Rhesus macaque): HSD3B1, 3 beta-hydroxysteroid dehydrogenase/Delta 5-->4-isomerase type 1 (P27365; by similarity)
- Mesocricetus auratus (Golden hamster): HSD3B1, 3 beta-hydroxysteroid dehydrogenase/Delta 5-->4-isomerase type 1 (Q60555; by similarity)
- Mus musculus (Mouse): Hsd3b1, 3 beta-hydroxysteroid dehydrogenase/Delta 5-->4-isomerase type 1 (P24815; by similarity)

Literature: PMID:15632317, PMID:1537836

These participants make up RHEA:56936: 17beta-hydroxy-androst-5-en-3-one = testosterone
Gene Ontology function: GO:0004769 steroid Delta-isomerase activity
Specific form of: a 3-oxo-Delta(5)-steroid = a 3-oxo-Delta(4)-steroid (RHEA:14709)
